MNXR119447: E2 ubiquitin-conjugating enzyme

Reaction: an [E1 ubiquitin-activating enzyme]-L-cysteine + an [E2 ubiquitin-conjugating enzyme]-S-ubiquitinyl-L-cysteine = an [E1 ubiquitin-activating enzyme]-S-ubiquitinyl-L-cysteine + an [E2 ubiquitin-conjugating enzyme]-L-cysteine
Mass and charge balanced.
Compounds:
- an [E1 ubiquitin-activating enzyme]-L-cysteine (MNXM146365; metacycM:Ubiquitin-activating-protein-E1-L-cys), C3H5NOS*2, charge 0, SMILES [*]N[C@@H](CS)C([*])=O
- an [E2 ubiquitin-conjugating enzyme]-S-ubiquitinyl-L-cysteine (MNXM147042; metacycM:S-ubiquitinyl-UCP-E2-L-cysteine), C5H7N2O2S*3, charge 0, SMILES [*]NCC(=O)SC[C@H](N[*])C([*])=O
- an [E1 ubiquitin-activating enzyme]-S-ubiquitinyl-L-cysteine (MNXM146367; metacycM:S-ubiquitinyl-UAP-E1-L-cysteine), C5H7N2O2S*3, charge 0, SMILES [*]NCC(=O)SC[C@H](N[*])C([*])=O
- an [E2 ubiquitin-conjugating enzyme]-L-cysteine (MNXM147038; metacycM:Ubiquitin-carrier-protein-E2-L-cysteine), C3H5NOS*2, charge 0, SMILES [*]N[C@@H](CS)C([*])=O
EC numbers: 2.3.2.23 (E2 ubiquitin-conjugating enzyme)

The same reaction in each source database:
- MetaCyc RXN-15556: an [E1 ubiquitin-activating enzyme]-S-ubiquitinyl-L-cysteine + an [E2 ubiquitin-conjugating enzyme]-L-cysteine => an [E1 ubiquitin-activating enzyme]-L-cysteine + an [E2 ubiquitin-conjugating enzyme]-S-ubiquitinyl-L-cysteine
